One subsystem of Feist2007_EcMetabol_flux2 (BioModels MODEL3023641273), a genome-scale metabolic model of Escherichia coli: 44 reactions and 39 genes.

1. acetylornithine deacetylase, EC 3.5.1.16
   N2 Acetyl L ornithine + H2O => Acetate + Ornithine  (cytosol)
   Genes: argE [b3957]

2. ornithine carbamoyltransferase, EC 2.1.3.3
   Carbamoyl phosphate + Ornithine <=> L Citrulline + H + Phosphate  (cytosol)
   Genes: argI [b4254] or argF [b0273]

3. argininosuccinate synthase, EC 6.3.4.5
   L Aspartate + ATP + L Citrulline => AMP + N omega L Arginino succinate + H + Diphosphate  (cytosol)
   Genes: argG [b3172]

4. argininosuccinate lyase, EC 4.3.2.1
   N omega L Arginino succinate <=> L Arginine + Fumarate  (cytosol)
   Genes: argH [b3960]

5. arginine decarboxylase, EC 4.1.1.19
   L Arginine + H => Agmatine + CO2  (cytosol)
   Genes: adiA [b4117]

6. agmatinase, EC 3.5.3.11
   Agmatine + H2O => Putrescine + Urea  (cytosol)
   Genes: speB [b2937]

7. Putrescine Transaminase, EC 2.6.1.29
   2 Oxoglutarate + Putrescine => 4 Aminobutanal + L Glutamate  (cytosol)
   Genes: patA [b3073]

8. Aminobutyraldehyde dehydrogenase, EC 1.2.1.19
   4 Aminobutanal + H2O + NAD+ => 4 Aminobutanoate + 2 H + Nicotinamide adenine dinucleotide reduced  (cytosol)
   Genes: patD [b1444]

9. 4 aminobutyrate transaminase, EC 2.6.1.19
   4 Aminobutanoate + 2 Oxoglutarate => L Glutamate + Succinic semialdehyde  (cytosol)
   Genes: gabT [b2662] or puuE [b1302]

10. N acetylglutamate synthase, EC 2.3.1.1
   Acetyl CoA + L Glutamate => N Acetyl L glutamate + CoA + H  (cytosol)
   Genes: argA [b2818]

11. acetylglutamate kinase, EC 2.7.2.8
   N Acetyl L glutamate + ATP => N Acetyl L glutamyl 5 phosphate + ADP  (cytosol)
   Genes: argB [b3959]

12. N acetyl g glutamyl phosphate reductase, EC 1.2.1.38
   N Acetyl L glutamate 5 semialdehyde + NADP+ + Phosphate <=> N Acetyl L glutamyl 5 phosphate + H + Nicotinamide adenine dinucleotide phosphate reduced  (cytosol)
   Genes: argC [b3958]

13. acetylornithine transaminase, EC 2.6.1.11
   N2 Acetyl L ornithine + 2 Oxoglutarate <=> N Acetyl L glutamate 5 semialdehyde + L Glutamate  (cytosol)
   Genes: argD [b3359] or astC [b1748]

14. N acetylornithine deacetylase
   N Acetyl L glutamate 5 semialdehyde + H2O => Acetate + L Glutamate 5 semialdehyde  (cytosol)
   Genes: argE [b3957]

15. L glutamate 5 semialdehyde dehydratase spontaneous
   L Glutamate 5 semialdehyde => 1 Pyrroline 5 carboxylate + H + H2O  (cytosol)
   Genes: none (spontaneous)

16. 1 pyrroline 5 carboxylate dehydrogenase, EC 1.5.1.12
   1 Pyrroline 5 carboxylate + 2 H2O + NAD+ => L Glutamate + H + Nicotinamide adenine dinucleotide reduced  (cytosol)
   Genes: putA [b1014] Closed in the default model.

17. glutamate 5 kinase, EC 2.7.2.11
   ATP + L Glutamate => ADP + L Glutamate 5 phosphate  (cytosol)
   Genes: proB [b0242]

18. glutamate 5 semialdehyde dehydrogenase, EC 1.2.1.41
   L Glutamate 5 phosphate + H + Nicotinamide adenine dinucleotide phosphate reduced => L Glutamate 5 semialdehyde + NADP+ + Phosphate  (cytosol)
   Genes: proA [b0243]

19. 2 keto 4 methylthiobutyrate transamination, EC 2.6.1.5, 2.6.1.57
   2 keto 4 methylthiobutyrate + L Glutamate => 2 Oxoglutarate + L Methionine  (cytosol)

20. Succinylornithine transaminase, EC 2.6.1.81
   2 Oxoglutarate + N2 Succinyl L ornithine => L Glutamate + N2 Succinyl L glutamate 5 semialdehyde  (cytosol)
   Genes: astC [b1748]

21. Succinylglutamic semialdehyde dehydrogenase, EC 1.2.1.71
   H2O + NAD+ + N2 Succinyl L glutamate 5 semialdehyde => 2 H + Nicotinamide adenine dinucleotide reduced + N2 Succinyl L glutamate  (cytosol)
   Genes: astD [b1746]

22. Succinylglutamate desuccinylase, EC 3.5.1.96
   H2O + N2 Succinyl L glutamate => L Glutamate + Succinate  (cytosol)
   Genes: astE [b1744]

23. pyrroline 5 carboxylate reductase, EC 1.5.1.2
   1 Pyrroline 5 carboxylate + 2 H + Nicotinamide adenine dinucleotide phosphate reduced => NADP+ + L Proline  (cytosol)
   Genes: proC [b0386]

24. Proline dehydrogenase, EC 1.5.99.8
   FAD + L Proline => 1 Pyrroline 5 carboxylate + FADH2 + H  (cytosol)
   Genes: putA [b1014] Closed in the default model.

25. succinate semialdehyde dehydrogenase NAD, EC 1.2.1.24
   H2O + NAD+ + Succinic semialdehyde => 2 H + Nicotinamide adenine dinucleotide reduced + Succinate  (cytosol)

26. succinate semialdehyde dehydrogenase NADP, EC 1.2.1.16
   H2O + NADP+ + Succinic semialdehyde => 2 H + Nicotinamide adenine dinucleotide phosphate reduced + Succinate  (cytosol)
   Genes: gabD [b2661]

27. spermidine synthase, EC 2.5.1.16
   S Adenosylmethioninamine + Putrescine => 5 Methylthioadenosine + H + Spermidine  (cytosol)
   Genes: speE [b0121]

28. methylthioadenosine nucleosidase, EC 3.2.2.16
   5 Methylthioadenosine + H2O => 5 Methylthio D ribose + Adenine  (cytosol)
   Genes: mtn [b0159]

29. 5 methylthioribose kinase, EC 2.7.1.100
   5 Methylthio D ribose + ATP => 5 Methylthio 5 deoxy D ribose 1 phosphate + ADP + H  (cytosol)

30. 5 methylthioribose 1 phosphate isomerase, EC 5.3.1.23
   5 Methylthio 5 deoxy D ribose 1 phosphate <=> 5 Methylthio 5 deoxy D ribulose 1 phosphate  (cytosol)

31. 5 Methylthio 5 deoxy D ribulose 1 phosphate dehydratase, EC 4.2.1.109
   5 Methylthio 5 deoxy D ribulose 1 phosphate => 2 3 diketo 5 methylthio 1 phosphopentane + H2O  (cytosol)

32. 2 3 diketo 5 methylthio 1 phosphopentane degradation reaction
   2 3 diketo 5 methylthio 1 phosphopentane + H2O + O2 => 2 keto 4 methylthiobutyrate + Formate + 2 H + Phosphate  (cytosol)

33. 2 3 diketo 5 methylthio 1 phosphopentane degradation reaction
   2 3 diketo 5 methylthio 1 phosphopentane + 3 H2O + 2 NAD+ => 2 keto 4 methylthiobutyrate + Formate + 4 H + 2 Nicotinamide adenine dinucleotide reduced + Phosphate  (cytosol)

34. Glutathionylspermidine synthetase, EC 6.3.1.8
   ATP + Reduced glutathione + Spermidine => ADP + Glutathionylspermidine + H + Phosphate  (cytosol)
   Genes: gss [b2988]

35. Glutathionylspermidine amidase, EC 3.5.1.78
   Glutathionylspermidine + H2O => Reduced glutathione + Spermidine  (cytosol)
   Genes: gss [b2988]

36. Spermidine acetyltransferase, EC 2.3.1.57
   Acetyl CoA + Spermidine => N1 Acetylspermidine + CoA + H  (cytosol)
   Genes: speG [b1584]

37. Spermidine acetyltransferase N8, EC 2.3.1.57
   Acetyl CoA + Spermidine => CoA + H + N8 Acetylspermidine  (cytosol)
   Genes: speG [b1584]

38. Arginine succinyltransferase, EC 2.3.1.109
   L Arginine + Succinyl CoA => CoA + H + N2 Succinyl L arginine  (cytosol)
   Genes: astA [b1747]

39. Succinylarginine dihydrolase, EC 2.6.1.69
   2 H + 2 H2O + N2 Succinyl L arginine => CO2 + 2 Ammonium + N2 Succinyl L ornithine  (cytosol)
   Genes: astB [b1745]

40. Ornithine Decarboxylase, EC 4.1.1.17
   H + Ornithine => CO2 + Putrescine  (cytosol)
   Genes: speC [b2965] or speF [b0693]

41. adenosylmethionine decarboxylase, EC 4.1.1.50
   S Adenosyl L methionine + H => S Adenosylmethioninamine + CO2  (cytosol)
   Genes: speD [b0120]

42. aminopeptidase pro gly, EC 3.4.11.2
   H2O + L Prolinylglycine => Glycine + L Proline  (cytosol)
   Genes: pepB [b2523] or pepA [b4260] or pepD [b0237] or pepN [b0932]

43. arginine decarboxylase, EC 4.1.1.19
   L Arginine + H => Agmatine + CO2  (periplasm)
   Genes: speA [b2938]

44. carbamoyl phosphate synthase glutamine hydrolysing, EC 6.3.5.5
   2 ATP + L Glutamine + H2O + Bicarbonate => 2 ADP + Carbamoyl phosphate + L Glutamate + 2 H + Phosphate  (cytosol)
   Genes: carA [b0032] and carB [b0033]

Genes: gabT, puuE, patD, argB, argA, argE, argD, astC, speD, speB, argC, pepB, pepA, pepD, pepN, adiA, speA, argH, argG, astA, carA, carB, proA, proB, gss, mtn, argI, argF, speC, speF, putA, proC, patA, astB, astE, astD, speG, speE, gabD

Subsystem: Arginine and Proline Metabolism